Tetrahydrofolate interconversion in Albidiferax ferrireducens (strain ATCC BAA-621 / DSM 15236 / T118) (Rhodoferax ferrireducens)

Class: One-carbon metabolism

Member: Bifunctional protein FolD, gene folD (Rfer_2209), UniProt Q21WC0, EC 1.5.1.5, 3.5.4.9
  (6R)-5,10-methylene-5,6,7,8-tetrahydrofolate + NADP(+) = (6R)-5,10-methenyltetrahydrofolate + NADPH [RHEA:22812]
  (6R)-5,10-methenyltetrahydrofolate + H2O = (6R)-10-formyltetrahydrofolate + H(+) [RHEA:23700]
  Evidence for the pathway: by sequence model
Member: Serine hydroxymethyltransferase, gene glyA (Rfer_2658), UniProt Q21V29, EC 2.1.2.1
  (6R)-5,10-methylene-5,6,7,8-tetrahydrofolate + glycine + H2O = (6S)-5,6,7,8-tetrahydrofolate + L-serine [RHEA:15481]
  Cofactors: pyridoxal 5'-phosphate
  Location: Cytoplasm
  Function: Catalyzes the reversible interconversion of serine and glycine with tetrahydrofolate (THF) serving as the one-carbon carrier. This reaction serves as the major source of one-carbon groups required for the biosynthesis of purines, thymidylate, methionine, and other important biomolecules. Also exhibits THF-independent aldolase activity toward beta-hydroxyamino acids, producing glycine and aldehydes, via a retro-aldol mechanism.
  Evidence for the pathway: by sequence model
